Pathway: Mitochondrial Control of Apoptosis
Organism: Homo sapiens
SIGNOR pathway: SIGNOR-MCAPOView

Apoptosis is a type of programmed cell death that allows the maintenance of cellular homeostasis. Mitochondrial membrane permeabilization represents a critical step in the regulation of intrinsic apoptosis, process that is mainly regulated by members of the Bcl2 family of proteins that can act as pro- or anti-apoptotic factors.

Causal relations, from stimulus to outcome:
TNF (Tumor necrosis factor) up-regulates the activity of TNFRSF1A by binding.
  Evidence (PMID 17151142; Homo sapiens): TNF-α has two distinct plasma membrane receptors known as p55 and p75. These data indicate that myogenic activation of p38 requires TNF-alpha receptor-mediated signaling
  Evidence (PMID 14732063; Homo sapiens): Tumour necrosis factor (TNF) exerts two main effects: a beneficial one as an anti-infection, anti-tumour cytokine, and a detrimental one in the systemic inflammatory response syndrome (SIRS). Two receptors (TNF-R) mediate these effects. two distinct types of TNF-Rs have been identified and molecularly cloned: TNF-R55 (also referred to as TNFR1, p55 or CD120a) and TNF-R75 (also called TNFR2, p75 or CD120b)
  Evidence (PMID 21133840; Homo sapiens): TNF alpha and IFN gamma exhibit a cross-talk at the level of TNFR1 to induce activation of macrophages
  Evidence (PMID 23070005; Homo sapiens): For TNFR1, the cytokine TNFα binds to the receptor and triggers its trimerization, which leads to the assembly of the receptor complex and initiation of signaling.
  Evidence (PMID 10634209; Homo sapiens): TNF-induced apoptosis is mediated primarily through the activation of type I receptors
  Evidence (PMID 11502070; Homo sapiens): Binding of tnf to the extracellular domain of tnfrsf1a leads to homotrimerization.

DNA_damage (stimulus) up-regulates the quantity of TP53 (indirect).
  Evidence (PMID 19879762; Homo sapiens): In the case of DNA-damage, phosphorylation of both p53 and Mdm2 by the checkpoint kinases ATM, ATR, Chk1 and Chk2 contributes to the dissociation of the Mdm2-p53 complex, leading to enhanced cellular p53 levels that primarily accumulate in the nucleus.

DNA_damage (stimulus) up-regulates PARP1 (indirect).
  Evidence (PMID 17891139; Homo sapiens): We identify the major poly(ADP-ribosyl)ated sites of p53 by PARP-1 and find that PARP-1-mediated poly(ADP-ribosyl)ation blocks the interaction between p53 and the nuclear export receptor Crm1, resulting in nuclear accumulation of p53. These findings molecularly link PARP-1 and p53 in the DNA-damage response, providing the mechanism for how p53 accumulates in the nucleus in response to DNA damage. PARP-1 is super-activated by binding to damaged DNA, and poly(ADP-ribosyl)ates p53. Poly(ADP-ribosyl)ation probably induces a structural change that mask the NES, and thus Crm1 can no longer target p53 to the nuclear export machinery, resulting in accumulation of p53 in the nucleus.

Survival Factors (stimulus) down-regulates BAD (indirect).
  Evidence (PMID 9346240; Homo sapiens, neuron): Akt Phosphorylation of BAD Couples Survival Signals to the Cell-Intrinsic Death MachineryAkt phosphorylates BAD in vitro and in vivo, and blocks the BAD-induced death of primary neurons in a site-specific manner.

ER stress (stimulus) up-regulates BCL2L11 (indirect).
  Evidence (PMID 22492984; Homo sapiens): Exposure to stress results in the induction of bh3-only proteins, which neutralise the pro-survival proteins

ER stress (stimulus) up-regulates BBC3 (indirect).
  Evidence (PMID 22492984; Homo sapiens): Exposure to stress results in the induction of bh3-only proteins, which neutralise the pro-survival proteins

ER stress (stimulus) up-regulates BID (indirect).
  Evidence (PMID 22492984; Homo sapiens): Exposure to stress results in the induction of bh3-only proteins, which neutralise the pro-survival proteins

BCL2L11 (Bcl-2-like protein 11) down-regulates the activity of BCL2L1 by binding.
  Evidence (PMID 18498746; Homo sapiens, HEK-293 cell): Bim can induce apoptosis by interacting with anti-apoptotic members of the bcl2 family, including bcl2, bcl-xl and mcl-1.Bim binds bcl-2, bcl2l1, bcl2l2, mcl1 and a1 tightly.

BCL2L11 up-regulates Apoptosis (phenotype) (indirect).
  Evidence (PMID 17960585; Homo sapiens, HEP-3B cell): Transforming growth factor-beta (TGF-beta) signaling is known to depend on the formation of Smad2/3-Smad4 transcription regulatory complexes. Functional analysis revealed that Smad3 and Smad4 were the predominant mediators of TGF-beta-induced apoptosis in Hep3B cells. We provide evidence that up-regulation of Bcl-2-interacting mediator of cell death (Bim), under the transcriptional control of Smad3-Smad4 signaling, is crucial to TGF-beta-induced apoptosis in Hep3B cells.

BCL2L11 up-regulates the activity of BAX by binding.
  Evidence (PMID 22492984; Homo sapiens): Bim, and puma bind with high affinity to all pro-survival proteins
  Evidence (PMID 11997495; Homo sapiens, HEK-293 cell): We have shown that the interaction of the bims and bimad isoforms with bax leads to a conformational change in this protein analogous to that triggered by the bh3-only protein bid.We find short peptides representing the alpha-helical bh3 domains of bid or bim are capable of inducing oligomerization of bak and bax to release cytochrome.
  Evidence (PMID 17289999; Homo sapiens): Contrary to the direct-activation model, we show that Bax and Bak can mediate apoptosis without discernable association with the putative BH3-only activators (Bim, Bid, and Puma), even in cells with no Bim or Bid and reduced Puma. Our results indicate that BH3-only proteins induce apoptosis at least primarily by engaging the multiple pro-survival relatives guarding Bax and Bak
  Evidence (PMID 12242151; Mus musculus): We find short peptides representing the alpha-helical BH3 domains of BID or BIM are capable of inducing oligomerization of BAK and BAX to release cytochrome c.

BCL2L11 down-regulates BCL2L1 by binding.
  Evidence (PMID 15694340; Homo sapiens): Bim can induce apoptosis by interacting with anti-apoptotic members of the bcl2 family, including bcl2, bcl-xl and mcl-1.Bim binds bcl-2, bcl2l1, bcl2l2, mcl1 and a1 tightly.

BCL2L11 down-regulates the activity of BCL2 by binding.
  Evidence (PMID 15694340; Homo sapiens, HEK-293 cell): Apoptosis is initiated when Bcl-2 and its prosurvival relatives are engaged by proapoptotic BH3-only proteins via interaction of its BH3 domain with a groove on the Bcl-2-like proteins. These interactions have been considered promiscuous, but our analysis of the affinity of eight BH3 peptides for five Bcl-2-like proteins has revealed that the interactions vary over 10,000-fold in affinity, and accordingly, only certain protein pairs associate inside cells. Bim and Puma potently engaged all the prosurvival proteins comparably. Bad, however, bound tightly to Bcl-2, Bcl-xL, and Bcl-w but only weakly to A1 and not to Mcl-1.
  Evidence (PMID 18498746; Homo sapiens, HEK-293 cell): We show that mutation of the phosphorylation site Thr-112 causes decreased binding of Bim to the antiapoptotic protein Bcl2 and can increase cell survival.

BCL2L11 down-regulates BCL2 by binding.
  Evidence (PMID 15694340; Homo sapiens): Bim can induce apoptosis by interacting with anti-apoptotic members of the bcl2 family, including bcl2, bcl-xl and mcl-1.. Bim binds prosurvival proteins comparably. The members that promote cell survival, including mammalian bcl-2, bcl-xl,bcl-w, mcl-1, and a1

TP53 (Cellular tumor antigen p53) increases the expression of BID by transcriptional regulation.
  Evidence (PMID 16151013; Mus musculus; Nuclear p53): Bid is a p53 primary-response gene.

TP53 increases the expression of BBC3 by transcriptional regulation (indirect).
  Evidence (PMID 16151013; Homo sapiens, HCT-116 cell): Nuclear p53 caused expression of puma, which then displaced p53 from bcl-xl, allowing p53 to induce mitochondrial permeabilization.

TP53 up-regulates BAX by binding.
  Evidence (PMID 14963330; Homo sapiens): Tp53 directly activated the proapoptotic bcl-2 protein bax in the absence of other proteins to permeabilize mitochondria and engage the apoptotic program
  Evidence (PMID 16151013; Homo sapiens; Cytosolic p53): P53 also accumulates in the cytoplasm where it directly activates bax to promote mitochondrial outer membrane permeabilization.

TP53 increases the expression of FAS by transcriptional regulation.
  Evidence (PMID 9841917; Homo sapiens, breast cancer cell; Nuclear p53): In an attempt to understand how CD95 expression is regulated by p53, we identified a p53-responsive element within the first intron of the CD95 gene, as well as three putative elements within the promoter. The intronic element conferred transcriptional activation by p53 and cooperated with p53-responsive elements in the promoter of the CD95 gene. wt p53 bound to and transactivated the CD95 gene,

TP53 up-regulates CYCS (indirect).
  Evidence (PMID 19007744; Homo sapiens; Translocation from Mitochondria to Cytosol): P53 translocation precedes changes of mitochondrial membrane potential, cytochrome c release and caspase activation

TP53 increases the expression of BAX by transcriptional regulation.
  Evidence (PMID 7834749; Homo sapiens; Nuclear p53): Bax is a p53 primary-response gene, presumably involved in a p53-regulated pathway for induction of apoptosis
  Evidence (PMID 9122197; Homo sapiens): P53 can transcriptionally activate bax, a bcl-2 family member that promotes apoptosis

TP53 increases the expression of NOXA1 by transcriptional regulation.
  Evidence (PMID 19879762; Homo sapiens): As a transcription factor, p53 induces several pro-apoptotic Bcl-2 members including Bax, Puma, Noxa and Bid, and represses the transcription of certain anti-apoptotic genes, including those encoding Bcl-2, Bcl-xL and survivin 3_and_5.

TP53 up-regulates Apoptosis (phenotype) (indirect).
  Evidence (PMID 24212651; Homo sapiens): P53 is a nuclear transcription factor with a pro-apoptotic function

TP53 increases the expression of FASLG by transcriptional regulation (indirect).
  Evidence (PMID 9841917; Homo sapiens; Nuclear p53): Cd95l, cd95, and the trail death receptors are induced by the tumour suppressor p53

TP53 down-regulates the activity of BCL2 by binding.
  Evidence (PMID 19007744; Homo sapiens; Cytosolic p53): Mechanistic insights into the mitochondrial function of wtp53 came when it was realized that mitochondrially translocated p53 interacts directly with members of the Bcl-2 family, which are central in governing the induction of mitochondrial outer membrane permeabilization. In response to stress, wtp53 interacts with and neutralizes the anti-apoptotic members Bcl-xL and Bcl-2. This interaction stimulates MOMP and subsequent apoptosis

TP53 up-regulates the activity of BAX by binding.
  Evidence (PMID 14963330; Homo sapiens): Tp53 directly activated the proapoptotic bcl-2 protein bax in the absence of other proteins to permeabilize mitochondria and engage the apoptotic program

TP53 represses the expression of BCL2 by transcriptional regulation (indirect).
  Evidence (PMID 10329733): P53 suppresses the activation of the Bcl-2 promoter by the Brn-3a POU family transcription factor.

PARP1 (Poly [ADP-ribose] polymerase 1) up-regulates the activity of TP53 by relocalization.
  Evidence (PMID 17891139; Homo sapiens): We identify the major poly(ADP-ribosyl)ated sites of p53 by PARP-1 and find that PARP-1-mediated poly(ADP-ribosyl)ation blocks the interaction between p53 and the nuclear export receptor Crm1, resulting in nuclear accumulation of p53. These findings molecularly link PARP-1 and p53 in the DNA-damage response, providing the mechanism for how p53 accumulates in the nucleus in response to DNA damage. PARP-1 is super-activated by binding to damaged DNA, and poly(ADP-ribosyl)ates p53. Poly(ADP-ribosyl)ation probably induces a structural change that mask the NES, and thus Crm1 can no longer target p53 to the nuclear export machinery, resulting in accumulation of p53 in the nucleus.

PARP1 down-regulates Apoptosis (phenotype) (indirect).
  Evidence (PMID 11907276; Mus musculus): Caspase-3 cleaves parp-1. During cd95-mediated apoptosis proteolytic inactivation of parp-1 by caspases prevents atp depletion and thereby ensures the execution of the apoptotic process

TNFRSF1A (Tumor necrosis factor receptor superfamily member 1A) up-regulates the activity of TRADD by binding.
  Evidence (PMID 11502070; Homo sapiens): The death domain of tnfrsf1a provides a novel molecular interface that interacts specifically with the death domain of tradd.
  Evidence (PMID 7758105; Homo sapiens, HEK-293 cell): We have identified a novel 34 kda protein, designated tradd, that specifically interacts with an intracellular domain of tnfr1 tradd interacts with the death domain of tnfrsf1a to initiate distinct signaling cascades for two of the most important biological activities of tnf, nf-kb activation and programmed cell death tradd, a novel protein that specifically interacts with the death domain of tnfr1 and activates signaling pathways for both of these activities when overexpressed.
  Evidence (PMID 21232017; Mus musculus, MEF cell, macrophage): TRADD and RIP1 contain a C‐terminal death domain which mediates binding to the death domain of TNFR1. Upon association with ligated TNFR1, TRADD further recruits the adapter protein TRAF2 via its N‐terminal TRAF‐binding domain

BID (BH3-interacting domain death agonist) up-regulates BAX by binding.
  Evidence (PMID 10629050; Homo sapiens): Bid, a bh3-domain-only protein which interacts with bax, was able to trigger a conformational change in bax.
  Evidence (PMID 12242151; Homo sapiens): We find short peptides representing the alpha-helical bh3 domains of bid or bim are capable of inducing oligomerization of bak and bax to release cytochrome cthe first alfa helix of bax plays a necessary role in its ligand-induced activation by the bh3-only proteins bid and puma
  Evidence (PMID 17289999; Homo sapiens): We find short peptides representing the alpha-helical bh3 domains of bid or bim are capable of inducing oligomerization of bak and bax to release cytochrome cthe first alfa helix of bax plays a necessary role in its ligand-induced activation by the bh3-only proteins bid and puma
  Evidence (PMID 15574335; Homo sapiens): We find short peptides representing the alpha-helical bh3 domains of bid or bim are capable of inducing oligomerization of bak and bax to release cytochrome cthe first alfa helix of bax plays a necessary role in its ligand-induced activation by the bh3-only proteins bid and puma

BID down-regulates the activity of BCL2L1 by binding.
  Evidence (PMID 22464442; Homo sapiens, MCF-7 cell): Overexpression of antiapoptotic proteins including Bcl-XL and/or Bcl-2 contributes to tumor initiation, progression, and resistance to therapy by direct interactions with proapoptotic BH3 proteins. Release of BH3 proteins from antiapoptotic proteins kills some cancer cells and sensitizes others to chemotherapy. Binding of Bcl-XL and Bcl-2 to the BH3 proteins Bad, Bid, and the three major isoforms of Bim was measured for fluorescent protein fusions in live cells using fluorescence lifetime imaging microscopy and fluorescence resonance energy transfer.

BID up-regulates the activity of CYCS (indirect).
  Evidence (PMID 9727492; Homo sapiens; Translocation from Mitochondria to Cytosol): TBID induces first the clustering of mitochondria around the nuclei and release of cytochrome c.

BAD (Bcl2-associated agonist of cell death) up-regulates the activity of TP53 by binding.
  Evidence (PMID 17000778; Homo sapiens, NCI-H1299 cell): We also demonstrate that bad physically interacts with cytoplasmic p53. bad is able to direct p53 to the mitochondria and forms a p53/bad complex at the mitochondria. the mitochondrial p53/bad complex promotes apoptosis

BAD down-regulates the activity of BCL2 by relocalization.
  Evidence (PMID 15694340; Homo sapiens, HEK-293 cell): Apoptosis is initiated when Bcl-2 and its prosurvival relatives are engaged by proapoptotic BH3-only proteins via interaction of its BH3 domain with a groove on the Bcl-2-like proteins. These interactions have been considered promiscuous, but our analysis of the affinity of eight BH3 peptides for five Bcl-2-like proteins has revealed that the interactions vary over 10,000-fold in affinity, and accordingly, only certain protein pairs associate inside cells. Bim and Puma potently engaged all the prosurvival proteins comparably. Bad, however, bound tightly to Bcl-2, Bcl-xL, and Bcl-w but only weakly to A1 and not to Mcl-1.

BAD up-regulates Apoptosis (phenotype) (indirect).
  Evidence (PMID 23725574; Homo sapiens, NCI-H292 cell, NCI-H1299 cell, A-549 cell, NCI-H460 cell, SK-MES-1 cell): Our data suggested that increased expression of BAD enhance apoptosis and has negative influence on cell proliferation and tumor growth in NSCLC. Bad is a new potential target for tumor interventions.

BAD down-regulates the activity of BCL2L1 by binding.
  Evidence (PMID 7834748): Bad binds more strongly to Bcl-x, than Bcl-2 in mammalian cells, and it reversed the death repressor activity of Bcl-x,, but not that of Bcl-2. When Bad dimerized with Bcl-x,, Bax was displaced and apoptosis was restored.
  Evidence (PMID 15694340; Homo sapiens, HEK-293 cell): Bad, however, bound tightly to bcl-2, bcl2l1, and bcl2l2

BBC3 (Bcl-2-binding component 3, isoforms 1/2) down-regulates the activity of BCL2 by binding.
  Evidence (PMID 15694340; Homo sapiens, HEK-293 cell): Only bimbh3 and bbc3 had comparable strong affinitiesfor all the prosurvival proteins. The members that promote cell survival, including mammalian bcl-2, bcl-xl,bcl-w, mcl-1, and a1.
  Evidence (PMID 11463392; Homo sapiens, U2-OS cell): Puma localizes to the mitochondria, interacts with bcl-2, and function to induce cytochrome c release

BBC3 up-regulates BAX by relocalization.
  Evidence (PMID 19439449; Homo sapiens, lung cancer cell): Puma promotes bax translocation by both by directly interacting with bax and by competitive binding to bcl-x(l) in uv-induced apoptosis.

BBC3 up-regulates BAX by binding.
  Evidence (PMID 1557433; Homo sapiens): The first Helix of bax plays a necessary role in its ligand-induced activation by the bh3-only proteins bid and puma

BBC3 down-regulates the activity of BCL2L1 by binding.
  Evidence (PMID 15694340; Homo sapiens, HEK-293 cell): Only bimbh3 and bbc3 had comparable strong affinities for all the prosurvival proteins. The members that promote cell survival, including mammalian bcl-2, bcl-xl,bcl-w, mcl-1, and a1.Puma promotes bax translocation by both by directly interacting with bax and by competitive binding to bcl-x(l) in uv-induced apoptosis.

BCL2 (Apoptosis regulator Bcl-2) down-regulates Apoptosis (phenotype) (indirect).
  Evidence (PMID 1286168; Homo sapiens): Bcl-2 functions to inhibit apoptosis in a variety of in vitro and in vivo experiments, suggesting interference with a central mechanism of apoptosis

BCL2 down-regulates the activity of BAX by binding.
  Evidence (PMID 8183370; Homo sapiens, B-lymphocyte, lymphoma cell): Bcl-2 has the unique oncogenic role of extending cell survival by inhibiting a variety of apoptotic deaths. Bcl-2 exerts its action through heterodimerization with bax.

BCL2 down-regulates the activity of CYCS (indirect).
  Evidence (PMID 12624108; Homo sapiens, HeLa cell): Bcl-2 blocked the release of mitochondrial cytochrome c

FAS (Tumor necrosis factor receptor superfamily member 6) up-regulates the activity of FAS by binding.
  Evidence (PMID 14585074; Homo sapiens): The fas receptor, upon binding to the fasl, trimerizes
  Evidence (PMID 19305384; Homo sapiens, B-lymphocyte): Fas/FasL, TRAIL/DR4, TRAIL/DR5 and TNF-alpha/TNFR1 are ligand/receptor pairs of the tumor necrosis factor/nerve growth factor family, which are able to induce apoptosis by trimerization of the receptor by its corresponding ligand.

FAS up-regulates the activity of RIPK1 by binding.
  Evidence (PMID 7538908; Mus musculus, NIH-3T3 cell): Fas associates with rip. Rip is a novel form of apoptosis-inducing protein

FAS up-regulates the activity of FADD by binding.
  Evidence (PMID 21959933; Homo sapiens): Aggregation-induced conformational changes in fas lead to the formation of the death-inducing signalling complex (disc) which involves recruitment of the adaptor protein fadd/mort1 through a homotypic interaction of death domains, present in both the intracellular region of fas and the c-terminus of fadd.

FASLG (Tumor necrosis factor ligand superfamily member 6) up-regulates the activity of FAS by binding.
  Evidence (PMID 14965271; Homo sapiens): Fas (CD95) is activated by its natural ligand FasL
  Evidence (PMID 9228058; Homo sapiens, HEK-293 cell, kidney): The death-inducing receptor fas is activated when cross-linked by the type ii membrane protein faslg (fasl)

CYCS (Cytochrome c) up-regulates the activity of APAF1 by binding.
  Evidence (PMID 15907471; Homo sapiens): Cytochrome c (Cyt c) is then released from the intermembrane space of the mitochondrion into the cytosol, where it binds to apoptotic protease-activating factor 1 (Apaf-1) in the presence of ATP/dATP to form the apoptosome.
  Evidence (PMID 9267021; Homo sapiens; Cytochrome C released from mitochondria): Once released from mitochondria, cytochrome c binds to Apaf-1, which may trigger the activation of caspase-3 in the presence of dATP.
  Evidence (PMID 15829969; Homo sapiens): During apoptosis, Apaf-1 binds to cytochrome c and in the presence of ATP/dATP forms an apoptosome, leading to the recruitment and activation of the initiator caspase, caspase-9.
  Evidence (PMID 16977332; Homo sapiens): Apaf-1 exists in an inactive conformation in cells and is activated through binding to cytochrome c and dATP.

CYCS up-regulates the activity of CASP9 by binding.
  Evidence (PMID 9390557; Homo sapiens, HeLa cell): Caspase-9 and apaf-1 bind to each other via their respective nh2-terminal ced-3 homologous domains in the presence of cytochrome c and datp, an event that leads to caspase-9 activation.

BAX (Apoptosis regulator BAX) up-regulates the activity of BAX by binding.
  Evidence (PMID 10629050; Homo sapiens; Following Bid-induced conformational change): Following bid-induced conformational change, bax oligomerizes and inserts tightly within the outer mitochondrial membrane. The integration of bax in the outer mitochondrial membrane is followed by cytochrome crelease

BAX up-regulates Apoptosis (phenotype) (indirect).
  Evidence (PMID 23567751; Homo sapiens): The mitochondrial pathway of apoptosis proceeds when the outer mitochondrial membrane (OMM) is compromised by the pro-apoptotic BCL-2 family members, BAK and BAX. Once activated, BAK and BAX form proteolipid pores in the OMM leading to mitochondrial outer membrane permeabilization (MOMP), and the release of inner membrane space proteins, such as cytochrome c, which promotes caspase activation.

BAX up-regulates CYCS (indirect).
  Evidence (PMID 18097445; Homo sapiens): This process of mitochondrial outer membrane permeabilization (momp) results in the release of cycs.it is commonly thought that bax and bak form pores in membranes

BAX up-regulates CYCS by relocalization.
  Evidence (PMID 10629050; Homo sapiens; Translocation from Mitochondria to Cytosol): The integration of bax oligomers in the outer mitochondrial membrane is followed by cytochrome crelease

BAX down-regulates the activity of BCL2 by binding.
  Evidence (PMID 8358790): Bax shows extensive amino acid homology with Bcl-2 and forms homodimers and heterodimers with Bcl-2 in vivo. When Bax predominates, programed cell death is accelerated, and the death repressor activity of Bcl-2 is countered.

BCL2L1 (Bcl-2-like protein 1) up-regulates the activity of BAD by binding.
  Evidence (PMID 10949026; in vitro): Bad dimerizes with bcl-xl at the mitochondrial membrane where it exert its killing effects. Phosphorylation of bad promotes its binding to 14-3-3 protein, which may sequester bad from bcl-xl, thus promoting cell cells survival.

BCL2L1 down-regulates BAX by binding.
  Evidence (PMID 9670005; Homo sapiens): The presence of an anti-apoptotic molecule such as bcl-2 or bcl-xl can inhibit the activation of bax following a death signal.

BCL2L1 down-regulates Apoptosis (phenotype) (indirect).
  Evidence (PMID 9393856; Mus musculus, FL5.12 cell): Bcl-xL Expression Prevents Cytochrome c Redistribution and Subsequent Mitochondrial Depolarization during Apoptosis. Bcl-xL expression prevented both cytochrome c redistribution and mitochondrial membrane depolarization. In contrast, zVAD treatment could not prevent either cytochrome c redistribution or mitochondrial membrane depolarization in control transfectants withdrawn from IL-3. Thus, cytochrome c redistribution from mitochondria is an early apoptotic event that precedes mitochondrial membrane depolarization. Bcl-xL expression functions to inhibit both of these events. In at least some forms of cell death, the ability of Bcl-xL to regulate these mitochondrial events cannot be mimicked by caspase inhibition

BCL2L1 down-regulates the activity of APAF1 by binding.
  Evidence (PMID 9539746; Homo sapiens): These experiments demonstrate that bcl-xl associates with caspase-9 and apaf-1, and show that bcl-xl inhibits the maturation of caspase-9 mediated by apaf-1.

BCL2L1 down-regulates the activity of CASP9 by binding.
  Evidence (PMID 9539746; Homo sapiens): Bcl2l1 associates with casp9 and apaf-1 in mammalian cells.Bcl-XL interacts with Apaf-1 and inhibits Apaf-1-dependent caspase-9 activation

TRADD (Tumor necrosis factor receptor type 1-associated DEATH domain protein) up-regulates the activity of FADD by binding.
  Evidence (PMID 8565075; Homo sapiens, HEK-293 cell): The strong interaction between tradd and fadd occurs via their death domains.
  Evidence (PMID 18545270; Homo sapiens): Tradd recruits fadd

TRADD up-regulates the activity of RIPK1 by binding.
  Evidence (PMID 8612133; Homo sapiens): We show that tradd interacts strongly with rip;rip is a serinethreonine kinase that is recruited by tradd to tnfr1 in a tnf-dependent process.

TRADD up-regulates the activity of CASP8 by binding.
  Evidence (PMID 14585074; Homo sapiens): Tradd recruits caspase-8

NOXA1 (NADPH oxidase activator 1) down-regulates the activity of BCL2.
  Evidence (PMID 19879762; Homo sapiens): BH3-only proteins containing only a single BH domain and including Puma, Noxa, Bid and Bad as well as other factors are particularly important for such neutralisation, binding and regulating the anti-apoptotic Bcl-2 proteins to promote apoptosis

APAF1 (Apoptotic protease-activating factor 1) up-regulates the activity of CASP9 by binding.
  Evidence (PMID 15829969; Homo sapiens): During apoptosis, Apaf-1 binds to cytochrome c and in the presence of ATP/dATP forms an apoptosome, leading to the recruitment and activation of the initiator caspase, caspase-9 .
  Evidence (PMID 9390557; Homo sapiens, HeLa cell): Caspase-9 and Apaf-1 bind to each other via their respective NH2-terminal CED-3 homologous domains in the presence of cytochrome c and dATP, an event that leads to caspase-9 activation.

APAF1 up-regulates CASP9 by binding.
  Evidence (PMID 9390557; Homo sapiens): During apoptosis, apaf-1 binds to cytochrome c and in the presence of atp/datp forms an apoptosome, leading to the recruitment and activation of the initiator caspase, caspase-9 .in particular, caspase-9 is recruited and activated by apaf-1 .casp9 and apaf-1 bind to each other via their respective nh2-terminal ced-3 homologous domains in the presence of cycs and datp, an event that leads to casp9 activation.

CASP9 (Caspase-9) up-regulates the activity of CASP3 by cleavage.
  Evidence (PMID 9390557; Homo sapiens, HeLa cell): Activated caspase-9 in turn cleaves and activates caspase-3. Mutation of the active site of caspase-9 attenuated the activation of caspase-3 and cellular apoptotic response in vivo, indicating that caspase-9 is the most upstream member of the apoptotic protease cascade.
  Evidence (PMID 15657060; Homo sapiens): Following autoprocessing in the apoptosome, caspase-9 cleaves and activates caspase-3.

FADD (FAS-associated death domain protein) up-regulates the activity of RIPK1 by binding.
  Evidence (PMID 21525013; Homo sapiens): Rip1 is required for the formation of a rip1/fadd/caspase-8 complex that drives caspase-8 activation, cleavage of bid into tbid, mitochondrial outer membrane permeabilization, full activation of caspase-3 and caspase-dependent apoptosis. Tweak induces assembly of a death-signaling complex containing rip1, fadd, and caspase-8
  Evidence (PMID 22890322; Homo sapiens): Rip1 is required for the formation of a rip1/fadd/caspase-8 complex that drives caspase-8 activation, cleavage of bid into tbid, mitochondrial outer membrane permeabilization, full activation of caspase-3 and caspase-dependent apoptosis. Tweak induces assembly of a death-signaling complex containing rip1, fadd, and caspase-8

FADD up-regulates the activity of CASP8 by binding.
  Evidence (PMID 11717445; Homo sapiens): Fadd recruits caspase-8 through homotypic interactions of death-effector domains (deds), leading to caspase-8 activation and apoptosis. In turn, fadd recruits the zymogen form of the apoptosis-initiating protease caspase-8, through homophilic interaction of death effector domains.

RIPK1 (Receptor-interacting serine/threonine-protein kinase 1) up-regulates the activity of FAS by binding.
  Evidence (PMID 18545270; Homo sapiens): The death domain of the rip1 kinase binds to death receptors such as fas that is required for caspase 8 activation and apoptosis

RIPK1 up-regulates the activity of RIPK1 by phosphorylation at Ser161 (IADLGLAsFKMWSKL), Ser20 (KSSDFLEsAELDSGG), Ser14 (LNVIKMKsSDFLESA), Ser15 (NVIKMKSsDFLESAE), Ser166 (LASFKMWsKLNNEEH).
  Evidence (PMID 18408713; in vitro): These data suggest that Ser14/15, Ser20, Ser161 and Ser166 represent autophosphorylation sites in vitro, detected in the RIP1 kinase assay (Fig. 1)

RIPK1 up-regulates the activity of CASP8 by binding.
  Evidence (PMID 12887920; Homo sapiens): Tradd and rip1 associate with fadd and caspase-8, forming a cytoplasmic complex
  Evidence (PMID 21525013; Homo sapiens): Degradation of ciaps triggers the release of receptor interacting protein kinase (ripk1) from tnf receptor i (tnfr1) to form a caspase-8 activating complex

CASP8 (Caspase-8) up-regulates the activity of BID by cleavage at Asp60 (GYDELQTdGNRSSHS).
  Evidence (PMID 9727492; Homo sapiens, MCF-7 cell): Caspase-8 cleaves bid at aspartic acid residue 60 (asp60) cleavage of bid by casp8 releases its potent proapoptotic activity

CASP8 up-regulates the activity of CYCS (indirect).
  Evidence (PMID 10364179; Homo sapiens, JURKAT cell; Translocation from Mitochondria to Cytosol): Caspase-8 triggered rapid cytochrome c release from mitochondria. The effect was indirect.

CASP8 up-regulates Apoptosis (phenotype) (indirect).
  Evidence (PMID 14585074; Homo sapiens): Downstream of caspase-8 activation, apoptosis induction takes place

CASP8 down-regulates the activity of RIPK1 by cleavage at Asp324 (RMQSLQLdCVAVPSS).
  Evidence (PMID 10521396; Homo sapiens, HEK-293 cell, MCF-7 cell, HeLa cell): These results suggested that the aspartic acid at position 324 is the cleavage site of ripk1. In this study we found that receptor-interacting protein (ripk1) is cleaved by casp8 when cells undergo tnf-induced apoptosis. The cleavage of ripk1 abolished its nf-kb inducing ability.

CASP8 up-regulates the activity of CASP9 (indirect).
  Evidence (PMID 10988287; in vitro): One indirect means through which caspase-8 might regulate caspase-9 activation is through a bcl-2-regulated pathway.

CASP8 up-regulates the activity of CASP3 by cleavage.
  Evidence (PMID 21295084; Homo sapiens): Triggering of the DISC leads to caspase-8 activation. Active caspase-8 cleaves caspase-3 which, in type I cells, leads to cell death induction.
  Evidence (PMID 16964285; Homo sapiens, HEK-293 cell): Casp8 induces apoptosis by directly activating casp3.
  Evidence (PMID 10988287; Mus musculus, MEF cell): The temporal pattern of caspase-8 cleavage is consistent with the possibility that it may function upstream of caspase-3 during p53-dependent apoptosis.

CASP3 (Caspase-3) down-regulates the activity of PARP1 by cleavage.
  Evidence (PMID 11907276; Mus musculus, L-929 cell): Caspase-3 cleaves parp-1. During cd95-mediated apoptosis proteolytic inactivation of parp-1 by caspases prevents atp depletion and thereby ensures the execution of the apoptotic process

CASP3 up-regulates the activity of BAD by cleavage.
  Evidence (PMID 15231831; Homo sapiens, neuron): Casp3 cleaves bad at asp-61. In addition, caspases convert bad(l) into a pro-death fragment that resembles the short splice variant.

CASP3 up-regulates Apoptosis (phenotype) (indirect).
  Evidence (PMID 14585074; Homo sapiens): Caspase-3 is responsible for apoptosis execution

CASP3 up-regulates the activity of CASP9 by cleavage at Asp330 (LRTFDQLdAISSLPT).
  Evidence (PMID 15657060; Homo sapiens, U-937 cell): In turn, casp3 directs feedback cleavage of casp9 at asp-330 to generate p37 and p10 subunits.
  Evidence (PMID 14585074; Homo sapiens): Active caspase-3 itself is able to process its upstream , caspase-8 and caspase-9, establishing a self-amplifying loop of caspase activation

Genes: APAF1, BAD, BAX, BBC3, BCL2, BCL2L1, BCL2L11, BID, CASP3, CASP8, CASP9, CYCS, FADD, FAS, FASLG, NOXA1, PARP1, RIPK1, TNF, TNFRSF1A, TP53, TRADD